Organism: Escherichia coli K-12 MG1655
EC: 3.2.2.27
General function: base-excision repair
Specific function: Excises uracil residues from the DNA which can arise as a result of misincorporation of dUMP residues by DNA polymerase or due to deamination of cytosine.

Gene Ontology:
Function: base-excision repair; cytoplasm; uracil DNA N-glycosylase activity

Protein: Uracil-DNA glycosylase (ung, b2580, UniProt P12295)